L-arginine degradation XII

Organisms with evidence: Pseudomonas aeruginosa, Arthrobacter sp. KUJ8602, Pseudomonas putida, Kluyveromyces lactis
Source: MetaCyc
The source copy stores no step order; order and directions below are inferred from shared metabolites.

Identifier: PWY-7523
Pathway class: L-arginine Degradation
Expected taxonomic range: Fungi
Key reactions: guanidinobutyrase

Reaction steps:
1. L-arginine + a deaminated amino group donor <=> 5-guanidino-2-oxopentanoate + an aminated amino group donor (EC 2.6.1.-; RXN-15645)
   enzyme: arginine-acceptor transaminase, gene not recorded
2. 5-guanidino-2-oxopentanoate + H+ => 4-guanidinobutyraldehyde + CO2 (EC 4.1.1.75; 4.1.1.75-RXN)
   enzyme: 2-ketoarginine decarboxylase, gene not recorded
   enzyme: 2-oxoarginine decarboxylase, gene not recorded; cofactors: Mn2+, thiamine diphosphate; inhibited by δ-guanidinovalerate (competitive), ε-guanidinocaproate (competitive)
   enzyme: 2-oxoarginine decarboxylase [Pseudomonas aeruginosa], encoded by aruI
3. 4-guanidinobutyraldehyde + an oxidized unknown electron carrier + H2O => 4-guanidinobutanoate + a reduced unknown electron carrier + H+ (EC 1.2.1.-; RXN-15646)
   enzyme: 4-guanidinobutyraldehyde dehydrogenase, gene not recorded
4. 4-guanidinobutanoate + H2O => 4-aminobutanoate + urea (EC 3.5.3.7; GUANIDINOBUTYRASE-RXN)
   enzyme: guanidinobutyrase [Arthrobacter sp. KUJ8602], encoded by gbh (Q8KZT5); cofactors: Zn2+; inhibited by thioglycolate, 5-aminopentanoate (competitive)
   enzyme: guanidinobutyrase [Pseudomonas putida], encoded by gbuA (Q88EE2); cofactors: Mn2+
   enzyme: guanidinobutyrate amidinohydrolase, gene not recorded
   enzyme: guanidinobutyrase [Kluyveromyces lactis], encoded by KlGBU1 (KLLA0F27995g)
   enzyme: guanidinobutyrase [Pseudomonas aeruginosa], encoded by gbuA (PA1421); cofactors: Mn2+
   enzyme: guanidinobutyrase, gene not recorded (protein guanidinobutyrase subunit); cofactors: Zn2+; inhibited by thioglycolate

Genes (4): aruI, gbh, gbuA, KlGBU1
